mitogen-activated protein kinase kinase kinase 5
KEGG ortholog K04426
Symbol: MAP3K5, ASK1
EC: 2.7.11.25

Pathways
- Platinum drug resistance (map01524)
- MAPK signaling pathway (map04010)
- MAPK signaling pathway - fly (map04013)
- Sphingolipid signaling pathway (map04071)
- Protein processing in endoplasmic reticulum (map04141)
- Apoptosis (map04210)
- Apoptosis - fly (map04214)
- Tight junction (map04530)
- TNF signaling pathway (map04668)
- Thermogenesis (map04714)
- Neurotrophin signaling pathway (map04722)
- Non-alcoholic fatty liver disease (map04932)
- Alcoholic liver disease (map04936)
- Alzheimer disease (map05010)
- Parkinson disease (map05012)
- Amyotrophic lateral sclerosis (map05014)
- Huntington disease (map05016)
- Spinocerebellar ataxia (map05017)
- Pathways of neurodegeneration - multiple diseases (map05022)
- Chemical carcinogenesis - reactive oxygen species (map05208)
- Lipid and atherosclerosis (map05417)
- Fluid shear stress and atherosclerosis (map05418)

Functional classification
- KEGG Orthology (KO) > Brite Hierarchies > Protein families: metabolism > Protein kinases
- Enzymes > 2. Transferases > 2.7  Transferring phosphorus-containing groups > 2.7.11  Protein-serine/threonine kinases > 2.7.11.25  mitogen-activated protein kinase kinase kinase
- Protein kinases > Serine/threonine kinases: STE group > STE11 family

Genes in model organisms
- Homo sapiens (human): MAP3K5
- Mus musculus (house mouse): Map3k5
- Drosophila melanogaster (fruit fly): Ask1
- Caenorhabditis elegans (nematode): nsy-1
- Rattus norvegicus (rat): Map3k5
- Danio rerio (zebrafish): si:ch211-1i11.3, map3k5

Cross-references
- GO: 0004709

References
- Matsuzawa A et al. Physiological roles of ASK1-mediated signal transduction in oxidative stress- and endoplasmic reticulum stress-induced apoptosis: advanced findings from ASK1 knockout mice. Antioxid Redox Signal 4:415-25 (2002) doi:10.1089/15230860260196218
- Wang XS et al. Molecular cloning and characterization of a novel protein kinase with a catalytic domain homologous to mitogen-activated protein kinase kinase kinase. J Biol Chem 271:31607-11 (1996) PMID:8940179
